Organism: Burkholderia pseudomallei (strain K96243)

Sub-pathway: D-glycero-alpha-D-manno-heptose 7-phosphate and D-glycero-beta-D-manno-heptose 7-phosphate from sedoheptulose 7-phosphate
Step 1 of 1: Phosphoheptose isomerase, gene gmhA (BPSL2795), UniProt Q93UJ2, EC 5.3.1.28
  2 D-sedoheptulose 7-phosphate = D-glycero-alpha-D-manno-heptose 7-phosphate + D-glycero-beta-D-manno-heptose 7-phosphate [RHEA:27489] PMID:20447408
  Cofactors: Zn(2+)
  Location: Cytoplasm
  Function: Catalyzes the isomerization of sedoheptulose 7-phosphate in D-glycero-D-manno-heptose 7-phosphate.

Pathway: D-glycero-D-manno-heptose 7-phosphate biosynthesis (carbohydrate biosynthesis) in Burkholderia pseudomallei (strain K96243).
